MNXR201313: reaction in the MetaNetX namespace

Reaction: beta-D-galactose + N-hexadecanoylsphinganine = beta-D-galactosyl-(1<->1')-N-hexadecanoylsphinganine + H2O
Mass and charge balanced.
Compounds:
- beta-D-galactose (MNXM112; chebi:27667), C6H12O6, charge 0, SMILES OC[C@H]1O[C@@H](O)[C@H](O)[C@@H](O)[C@H]1O
- N-hexadecanoylsphinganine (MNXM46082; chebi:67042), C34H69NO3, charge 0, SMILES CCCCCCCCCCCCCCCC(=O)N[C@@H](CO)[C@H](O)CCCCCCCCCCCCCCC
- beta-D-galactosyl-(1<->1')-N-hexadecanoylsphinganine (MNXM1369733; chebi:84783), C40H79NO8, charge 0, SMILES CCCCCCCCCCCCCCCC(=O)N[C@@H](CO[C@@H]1O[C@H](CO)[C@H](O)[C@H](O)[C@H]1O)[C@H](O)CCCCCCCCCCCCCCC
- H2O (WATER; mnx:WATER), H2O, charge 0, SMILES [H]O[H]

The same reaction in each source database:
- Rhea 69707: beta-D-galactosyl-(1<->1')-N-hexadecanoylsphinganine + H2O = beta-D-galactose + N-hexadecanoylsphinganine
